iECSP_1301: Histidine Metabolism
Organism: Escherichia coli O157:H7 str. TW14359
10 reactions and 9 genes.

1. Phosphoribosylpyrophosphate synthetase (PRPPS), EC 2.7.6.1
   ATP + Alpha-D-Ribose 5-phosphate <-> AMP + H+ + 5-Phospho-alpha-D-ribose 1-diphosphate  (cytosol)
   Genes: prsA [ECSP_1597]
   MetaNetX MNXR103215

2. ATP phosphoribosyltransferase (ATPPRT), EC 2.4.2.17
   ATP + 5-Phospho-alpha-D-ribose 1-diphosphate -> Diphosphate + 1-(5-Phosphoribosyl)-ATP  (cytosol)
   Genes: hisG [ECSP_2770]
   Rhea 18476, 18475; KEGG R01071; MetaNetX MNXR96132

3. Phosphoribosyl-ATP pyrophosphatase (PRATPP), EC 3.6.1.31
   H2O + 1-(5-Phosphoribosyl)-ATP -> H+ + Diphosphate + 1-(5-Phosphoribosyl)-AMP  (cytosol)
   Genes: hisI [ECSP_2777]
   Rhea 22829, 22828; KEGG R04035; MetaNetX MNXR103155

4. Phosphoribosyl-AMP cyclohydrolase (PRAMPC), EC 3.5.4.19
   H2O + 1-(5-Phosphoribosyl)-AMP -> 1-(5-Phosphoribosyl)-5-[(5-phosphoribosylamino)methylideneamino]imidazole-4-carboxamide  (cytosol)
   Genes: hisI [ECSP_2777]
   Rhea 20049, 20050; KEGG R04037; MetaNetX MNXR103154

5. 1-(5-phosphoribosyl)-5-[(5-phosphoribosylamino)methylideneamino)imidazole-4-carboxamide isomerase (PRMICI), EC 5.3.1.16
   1-(5-Phosphoribosyl)-5-[(5-phosphoribosylamino)methylideneamino]imidazole-4-carboxamide <-> 5-[(5-phospho-1-deoxyribulos-1-ylamino)methylideneamino]-1-(5-phosphoribosyl)imidazole-4-carboxamide  (cytosol)
   Genes: hisA [ECSP_2775]
   Rhea 15471, 15472; KEGG R04640; MetaNetX MNXR103169

6. Imidazole-glycerol-3-phosphate synthase (IG3PS), EC 4.1.3.-, 2.4.2.-
   L-Glutamine + 5-[(5-phospho-1-deoxyribulos-1-ylamino)methylideneamino]-1-(5-phosphoribosyl)imidazole-4-carboxamide -> 5-Amino-1-(5-Phospho-D-ribosyl)imidazole-4-carboxamide + D-erythro-1-(Imidazol-4-yl)glycerol 3-phosphate + L-Glutamate + H+  (cytosol)
   Genes: hisH [ECSP_2774] and hisF [ECSP_2776]
   Rhea 24796, 24794; KEGG R04558; MetaNetX MNXR100811

7. Imidazoleglycerol-phosphate dehydratase (IGPDH), EC 4.2.1.19
   D-erythro-1-(Imidazol-4-yl)glycerol 3-phosphate -> H2O + 3-(Imidazol-4-yl)-2-oxopropyl phosphate  (cytosol)
   Genes: hisB [ECSP_2773]
   Rhea 11041, 11043; KEGG R03457; MetaNetX MNXR100813

8. Histidinol-phosphate transaminase (HSTPT), EC 2.6.1.9
   L-Glutamate + 3-(Imidazol-4-yl)-2-oxopropyl phosphate -> 2-Oxoglutarate + L-Histidinol phosphate  (cytosol)
   Genes: hisC [ECSP_2772]
   Rhea 23747, 23745; KEGG R03243; MetaNetX MNXR95852

9. Histidinol-phosphatase (HISTP), EC 3.1.3.15
   H2O + L-Histidinol phosphate -> L-Histidinol + Phosphate  (cytosol)
   Genes: hisB [ECSP_2773]
   Rhea 14466, 14467; KEGG R03013; MetaNetX MNXR100642

10. Histidinol dehydrogenase (HISTD), EC 1.1.1.23
   H2O + L-Histidinol + 2 NAD+ -> 3 H+ + L-Histidine + 2 NADH  (cytosol)
   Genes: hisD [ECSP_2771]
   Rhea 20641, 20642; KEGG R01158; MetaNetX MNXR100587